asparaginase (EC 3.5.1.1): catalytic mechanism

Asparaginase (EC 3.5.1.1) and glutaminaase (EC 3.5.1.38) remove amino groups from asparagine and glutamine respectively leaving aspartate and glutamate. This entry covers both enzymes, though is derived from asparaginase. Enzymes from both EC families have some activity in the other. Two forms exist in E.coli, type I is cytoplasmic, type II is periplasmic. The type II form has a higher affinity for the substrate and its production is induced under anaerobic conditions when amino acids are the primary carbon source. Type II L-asparaginase is the most studied, because it is an important anti-cancer drug due to its ability to lower the levels of asparagine available to cancerous cells lacking in asparaginase synthase.
Reference protein: L-asparaginase 2, ansB (P00805) of Escherichia coli (strain K12)
Reaction: water (CHEBI:15377) + L-asparagine zwitterion (CHEBI:58048) => L-aspartate(1-) (CHEBI:29991) + ammonium (CHEBI:28938)

Mechanism proposal 1 (rating 2 of 3): In this direct displacement mechanism proposal, the Thr89-Lys162-Asp90 triad activates a water molecule to perform the nucleophilic attack in the first step of reaction, while the second triad, Thr12-Tyr25-Glu283, stabilizes the tetrahedral intermediate formed in the first step. The Thr89-Lys162-Asp90 triad is situated in a rigid part of the structure and mutational and crystallographic studies indicate that all three residues, which are absolutely conserved, are involved in the catalytic reaction.
Step 1. Lys162, activated by Asp90 and Thr89, abstracts a proton from water, which initiates a nucleophilic attack on the carbonyl carbon, resulting in a negatively charged intermediate, stabilises by Thr12.
Step 2. The amine group of the intermediate abstracts a proton from Thr89, which in turn abstracts a proton from Lys162.
Step 3. The tetrahedral intermediate collapses, eliminating ammonia.
Chemical components: bimolecular nucleophilic addition, unimolecular elimination by the conjugate base, proton transfer, native state of enzyme regenerated
References: Crystal structure of active site mutant of antileukemicl-asparaginase reveals conserved zinc-binding site (PMID:25040257); Unraveling the Enigmatic Mechanism ofl-Asparaginase II with QM/QM Calculations (PMID:23544711); Experimental Data in Support of a Direct Displacement Mechanism for Type I/II l-Asparaginases (PMID:26733195)

Mechanism proposal 2 (rating 2 of 3): In the double displacement (ping-pong) mechanism proposal, the reaction proceeds via a nucleophilic attack of Thr12 on the CG/CD of asparagine/glutamine forming a covalent intermediate. After the intermediate is formed, the amine group is eliminated, followed by a second nucleophilic attack on the substrate, this time by a water molecule, which ultimately leads to the collapse of the covalent intermediate and regeneration of the active site. The existence of a crystallographic structure (PDB ID:6v26) of an acyl-enzyme intermediate (post ammonia elimination) is a strong piece of experimental evidence in favour of this mechanism. Although computational studies did not support a previous version of this mechanism, it has been suggested that two water molecules present in the active site but not taken into account in the computational studies might account for additional stabilisation.
Step 1. Thr12 is activated by Tyr25 and Asp90 and performs a nucleophilic attack on the substrate, forming the covalent intermediate.
Step 2. Ammonia is released while accepting a proton from Thr89 which in turn deprotonates Lys162.
Step 3. A water molecule performs a nucleophilic attack on the acyl-enzyme intermediate, forming again a tetrahedral intermediate. A proton from the nucleophilic water molecule is transferred to Thr89 which in turn looses a proton to Lys162.
Step 4. The covalent intermediate collapses, as Thr12 is protonated by Tyr25, which in turn is re-protonated by Asp90 through a bridging water. The final product is formed.
Chemical components: bimolecular nucleophilic addition, unimolecular elimination by the conjugate base, proton transfer
References: A catalytic role for threonine-12 of E. coli asparaginase II as established by site-directed mutagenesis. (PMID:1906013); Crystal Structure and Amino Acid Sequence of Wolinella Succinogenesl-Asparaginase (PMID:8898907); Crystal structure of Escherichia coli L-asparaginase, an enzyme used in cancer therapy. (PMID:8434007); Dynamics of a mobile loop at the active site of Escherichia coli asparaginase (PMID:11018727); A covalently bound catalytic intermediate inEscherichia coliasparaginase : Crystal structure of a Thr-89-Val mutant (PMID:8706862); Crystal structure of active site mutant of antileukemicl-asparaginase reveals conserved zinc-binding site (PMID:25040257); Unraveling the Enigmatic Mechanism ofl-Asparaginase II with QM/QM Calculations (PMID:23544711); Mechanism of Catalysis by l-Asparaginase. (PMID:32364696)

Catalytic residues:
- Thr34 (Thr12 in PDB 3eca chain A, CATH 3.40.50.1170): covalently attached, electrostatic stabiliser, nucleofuge, nucleophile, proton acceptor, proton donor
- Thr111 (Thr89 in PDB 3eca chain A, CATH 3.40.50.1170), main-N: electrostatic stabiliser
- Glu305 (Glu283 in PDB 3eca chain C, CATH 3.40.50.40): electrostatic stabiliser
- Tyr47 (Tyr25 in PDB 3eca chain A, CATH 3.40.50.1170): electrostatic stabiliser, increase nucleophilicity, proton acceptor, proton donor, proton relay
- Thr111 (Thr89 in PDB 3eca chain A, CATH 3.40.50.1170): electrostatic stabiliser, increase basicity, proton acceptor, proton donor, proton relay
- Asp112 (Asp90 in PDB 3eca chain A, CATH 3.40.50.1170): electrostatic stabiliser, increase acidity, increase basicity, increase nucleophilicity, proton acceptor, proton donor
- Lys184 (Lys162 in PDB 3eca chain A, CATH 3.40.50.1170): proton acceptor, proton donor
